Ortholog: chromatin structure-remodeling complex subunit RSC58
KEGG ortholog K11766
Symbol: RSC58

Functional classification
* KEGG Orthology (KO) > Brite Hierarchies > Protein families: genetic information processing > Transcription machinery
* KEGG Orthology (KO) > Brite Hierarchies > Protein families: genetic information processing > Chromosome and associated proteins
* Transcription machinery > Eukaryotic type > RNA polymerase II system > Coactivators > RSC complex
* Chromosome and associated proteins > Eukaryotic type > Chromatin remodeling factors > RSC complex

Genes in model organisms
* Saccharomyces cerevisiae (budding yeast): RSC58

References
* Saha A et al. Chromatin remodeling by RSC involves ATP-dependent DNA translocation. Genes Dev 16:2120-34 (2002) doi:10.1101/gad.995002
